(R)-pantothenate biosynthesis in Shewanella amazonensis (strain ATCC BAA-1098 / SB2B)

Class: Cofactor biosynthesis

Sub-pathway: (R)-pantoate from 3-methyl-2-oxobutanoate
Step 1 of 2: 3-methyl-2-oxobutanoate hydroxymethyltransferase, gene panB (Sama_0776), UniProt A1S3M7, EC 2.1.2.11
  (6R)-5,10-methylene-5,6,7,8-tetrahydrofolate + 3-methyl-2-oxobutanoate + H2O = 2-dehydropantoate + (6S)-5,6,7,8-tetrahydrofolate [RHEA:11824]
  Cofactors: Mg(2+)
  Location: Cytoplasm
  Function: Catalyzes the reversible reaction in which hydroxymethyl group from 5,10-methylenetetrahydrofolate is transferred onto alpha-ketoisovalerate to form ketopantoate.
  Evidence for the pathway: by sequence model

Sub-pathway: (R)-pantothenate from (R)-pantoate and beta-alanine
Step 1 of 1: Pantothenate synthetase, gene panC (Sama_0775), UniProt A1S3M6, EC 6.3.2.1
  (R)-pantoate + beta-alanine + ATP = (R)-pantothenate + AMP + diphosphate + H(+) [RHEA:10912]
  Location: Cytoplasm
  Function: Catalyzes the condensation of pantoate with beta-alanine in an ATP-dependent reaction via a pantoyl-adenylate intermediate.
  Evidence for the pathway: by sequence model
